Organism: Neisseria meningitidis serogroup A / serotype 4A (strain DSM 15465 / Z2491)

Member: Apolipoprotein N-acyltransferase, gene lnt (NMA0918), UniProt Q9JVA8, EC 2.3.1.269
  N-terminal S-1,2-diacyl-sn-glyceryl-L-cysteinyl-[lipoprotein] + a glycerophospholipid = N-acyl-S-1,2-diacyl-sn-glyceryl-L-cysteinyl-[lipoprotein] + a 2-acyl-sn-glycero-3-phospholipid + H(+) [RHEA:48228]
  Location: Cell inner membrane; Multi-pass membrane protein
  Function: Catalyzes the phospholipid dependent N-acylation of the N-terminal cysteine of apolipoprotein, the last step in lipoprotein maturation.
  Evidence for the pathway: by sequence model

Pathway: lipoprotein biosynthesis (N-acyl transfer) (protein modification) in Neisseria meningitidis serogroup A / serotype 4A (strain DSM 15465 / Z2491).
